Curated chemical-gene interactions, Comparative Toxicogenomics Database
Organism: Arion lusitanicus

Effects on cell and tissue processes:
- [the compound co-treated with Sodium Chloride] results in increased positive regulation of mucus secretion, in Body Regions (PMID 21132841)

Compound: flunisolide (MeSH C007734)
